superpathway of pyrimidine deoxyribonucleotides de novo biosynthesis

Source: MetaCyc pathway diagram

Identifier: PWY-7211

Processes:
1. hydrogencarbonate + 2 ATP + H2O + gln => glu + carbamoyl phosphate + 2 H+ + 2 ADP + phosphate
   catalysed by: carbamoyl-phosphate synthetase A (CarA, CarB) (needs or is activated by Mg2+, K+) (inhibited by tris, arg, tetramethylammonium, Li+, triethanolamine, tetraethylammonium); carbamoyl-phosphate synthetase P (pyrimidine-specific carbamoyl-phosphate synthetase (large subunit), pyrimidine-specific carbamoyl-phosphate synthetase (small subunit, glutaminase subunit)); carbamoyl phosphate synthetase (CarB, CarA) (needs or is activated by K+, Mg2+, IMP, L-ornithine, ammonium) (inhibited by cyanate, 6-diazo-5-oxo-norvaline, 6-diazo-5-oxonorleucine, L-2-amino-4-oxo-5-chloropentanoate, L-azaserine, UMP, acivicin); YJL130C (inhibited by UTP); CAD protein; arginine-specific carbamoyl phosphate synthase (YJR109C, YOR303W)
2. carbamoyl phosphate + asp <=> N-carbamoyl-L-aspartate + H+ + phosphate
   catalysed by: YJL130C (needs or is activated by UTP); PyrB; PyrBI; aspartate carbamoyltransferase (PyrB, PyrI) (needs or is activated by ATP [aspartate carbamoyltransferase complex]) (inhibited by N-(phosphonacetyl)-L-aspartate [aspartate carbamoyltransferase complex], succinate [aspartate carbamoyltransferase complex], CTP [aspartate carbamoyltransferase complex]); aspartate carbamoyltransferase; CAD protein
3. N-carbamoyl-L-aspartate + H+ <=> H2O + (S)-dihydroorotate
   catalysed by: CAD protein; YLR420W; PyrC
4. (S)-dihydroorotate + an electron-transfer quinone [plasma membrane] => an electron-transfer quinol [plasma membrane] + orotate
   catalysed by: PyrD (needs or is activated by FMN) (inhibited by orotate); dihydroorotate dehydrogenase
5. PRPP + orotate <=> diphosphate + orotidine 5'-phosphate
   catalysed by: PyrE; YMR271C; AT3G54470; YML106W
6. H+ + orotidine 5'-phosphate => CO2 + UMP
   catalysed by: PyrF (inhibited by 6-phosphonouridine 5'-monophosphate); YEL021W (inhibited by 1-(5'-phospho-β-D-ribofuranosyl)barbiturate); AT3G54470; PyrF
7. ATP + UMP => UDP + ADP
   catalysed by: YKL024C; UMP/CMP kinase (inhibited by Ap5A); UMP/CMP kinase; PyrH (needs or is activated by GTP) (inhibited by UTP)
8. a reduced thioredoxin + UDP => dUDP + H2O + an oxidized thioredoxin
   catalysed by: ribonucleoside-diphosphate reductase (AT3G23580, AT2G21790); RDPR-I (NrdA, NrdB); ribonucleoside-diphosphate reductase (ribonucleoside-diphosphate reductase, small subunit R2, ribonucleoside-diphosphate reductase, small subunit R4, ribonucleoside-diphosphate reductase, large subunit R1)
9. dUDP + ATP => dUTP + ADP
   catalysed by: Ndk; AT4G09320; nucleoside diphosphate kinase; nucleoside diphosphate kinase (NDK A, NDK B)
10. dUTP + H2O => diphosphate + dUMP + H+
   catalysed by: Dut (needs or is activated by Zn2+) (inhibited by o-phenanthroline, EDTA, EGTA); Dut (needs or is activated by Mg2+) (inhibited by 2'-deoxyuridine 5'-α,β-imido-diphosphate, dUMP); mitochondrial deoxyuridine 5'-triphosphate nucleotidohydrolase; NudI; AT3G46940
11. a 5,10-methylenetetrahydrofolate + dUMP => dTMP + a 7,8-dihydrofolate
   catalysed by: ThyA (needs or is activated by 2-mercaptoethanol, Mg2+) (inhibited by (-)5,10-methylene-5,6,7,8-tetrahydrofolate); TS; dihydrofolate reductase/thymidylate synthase; thymidylate synthase; dihydrofolate reductase / thymidylate synthase; ThyA (inhibited by 1843U89, F-dUMP)
12. dTMP + ATP => dTDP + ADP
   catalysed by: AT5G59440; Tmk (needs or is activated by Mg2+) (inhibited by ammonium, dTTP, 5-iodo-2'-dUMP, K+, dCTP, ATP, Na+, dUMP); thymidylate kinase; YJR057W; TMPK (needs or is activated by Mg2+) (inhibited by 3'-azido-3'-deoxythymidine 5'-phosphate)
13. ATP + dTDP => ADP + dTTP
   catalysed by: Ndk; nucleoside diphosphate kinase; AT4G09320; Adk; nucleoside diphosphate kinase (NDK A, NDK B)
14. UDP + ATP => ADP + UTP
   catalysed by: nucleoside diphosphate kinase (NDK A, NDK B); AT4G09320; nucleoside diphosphate kinase; Adk (inhibited by AMP); Ndk
15. UTP + gln + H2O + ATP => ADP + 2 H+ + CTP + glu + phosphate
   catalysed by: PyrG (needs or is activated by GTP, Mg2+) (inhibited by CTP, 2-thiouridine 5'-triphosphate, thiourea dioxide, L-glutamate-5-semialdehyde); CTP synthase 1; PyrG; CTP synthase 2
16. H2O + CTP => CDP + phosphate + H+
   catalysed by: NTPase; nucleoside-triphosphatase [chloroplast inner membrane] (needs or is activated by Mn2+ [chloroplast inner membrane], Mg2+ [chloroplast inner membrane]) (inhibited by vanadate [chloroplast inner membrane], ADP [chloroplast inner membrane], NaF [chloroplast inner membrane], diphosphate [chloroplast inner membrane]); aq_1292
17. a reduced thioredoxin + CDP => dCDP + an oxidized thioredoxin + H2O
   catalysed by: ribonucleoside-diphosphate reductase (ribonucleoside-diphosphate reductase, small subunit R2, ribonucleoside-diphosphate reductase, small subunit R4, ribonucleoside-diphosphate reductase, large subunit R1); RDPR-I (NrdA, NrdB); ribonucleotide reductase (NrdA, NrdB) (needs or is activated by L-dithiothreitol, Mg2+, ATP) (inhibited by hydroxyurea, dATP); NrdJ (needs or is activated by Mg2+, Ca2+, dATP, adenosylcobalamin); ribonucleoside-diphosphate reductase (AT3G23580, AT2G21790)
18. dCDP + ATP => ADP + dCTP
   catalysed by: nucleoside diphosphate kinase (NDK A, NDK B); AT4G09320; nucleoside diphosphate kinase; Ndk; Adk
